Pathway figure: Ethylene signal transduction pathway
Paper: Ethylene and Metal Stress: Small Molecule, Big Impact. Els Keunen, et al. Front Plant Sci. 2016;7:23. PMC4735362, F2

Caption: Ethylene signal transduction pathway. In the absence of ethylene (left part), the ER-membrane embedded receptors such as ETHYLENE RESISTANT 1 (ETR1) activate CONSTITUTIVE TRIPLE RESPONSE 1 (CTR1). This Raf-like protein kinase phosphorylates ETHYLENE INSENSITIVE 2 (EIN2) at the C-terminal domain, which is thereby inactivated. When ethylene is present (right part), its binding to the receptors inactivates CTR1. The C-terminal domain of EIN2 translocates to the nucleus and activates the downstream signaling cascade via ETHYLENE INSENSITIVE 3 (EIN3)/EIN3-LIKE 1 (EIL1) and ETHYLENE RESPONSIVE FACTOR 1 (ERF1), finally affecting the transcription of ethylene responsive genes.
